sesquiterpenes biosynthetic gene cluster (FunBGCs FBGC00460)

Organism: Cyclocybe aegerita AAE3_06595
Core enzymes: TC (Class1)

Genes, in cluster order
- agr9 (QGA30885.1; 372 aa, +): terpene synthase Agr9

References: PMID 32233445, doi:10.1021/acschembio.0c00155